Apoptosis leads to Reproductive failure
Key event relationship 1368, AOP-Wiki
Upstream event: Apoptosis
Downstream event: Reproductive failure

Part of:
- NADPH oxidase and P38 MAPK activation leading to reproductive failure in Caenorhabditis elegans (AOP 207)